Diastrophic dysplasia
KEGG disease H02063
Category: Congenital malformation

Diastrophic dysplasia (DTD) is an autosomal recessive skeletal dysplasia caused by SLC26A2 mutations. Clinical features include short stature, joint contractures, spinal deformities, and cleft palate. DTD is especially prevalent in Finland.

[Genes]
- SLC26A2 (solute carrier family 26 member 2)

[Classification]
- Human diseases in ICD-11 classification > 20 Developmental anomalies > Multiple developmental anomalies or syndromes > LD24  Syndromes with skeletal anomalies as a major feature

[Cross-references]
- ICD-11: LD24.03
- OMIM: 222600

[References]
- Hastbacka J et al. Identification of the Finnish founder mutation for diastrophic dysplasia (DTD). Eur J Hum Genet 7:664-70 (1999) doi:10.1038/sj.ejhg.5200361
- Makitie O et al. SLC26A2 disease spectrum in Sweden - high frequency of recessive multiple epiphyseal dysplasia (rMED). Clin Genet 87:273-8 (2015) doi:10.1111/cge.12371
